KIZ (Homo sapiens): relations recorded in Comparative Toxicogenomics Database
Gene-to-gene relations here were derived automatically, often by joining two papers through a shared chemical. They need not mean that one gene acts on the other.

KIZ has its expression controlled by NOG [PMID 27188386]; PPARD [PMID 16197558].
KIZ has its state changed by AQP7 [PMID 11972053, 32406909]; AQP9 [PMID 11972053, 19341753, 32406909]; AS3MT [PMID 28537708, 32406909]; CTSL [PMID 23968587, 32406909]; GSTO1 [PMID 16930657, 32406909]; PNP [PMID 12928150, 19248796, 32406909]; SLCO1B1 [PMID 16479312, 32406909].
KIZ is affected by 2,3,7,8-tetrachlorodibenzodioxine [PMID 20106945, 33387578]; Cuprizon [PMID 34122009]; FR900359 [PMID 37730182]; GW 501516 [PMID 16197558]; acrolein [PMID 32699268]; aflatoxin B1 [PMID 22100608, 27153756]; all-trans-retinoic acid [PMID 21934132, 33167477]; alpha-pinene [PMID 32699268]; aristolochic acid A [PMID 33212167]; arsenite(3-) [PMID 32406909]; benzo[a]pyrene [PMID 20106945, 27901495]; bisphenol A [PMID 31601247]; caffeine [PMID 35688186]; clozapine [PMID 34122009]; copper(II) sulfate [PMID 19549813]; cyclosporin A [PMID 20106945, 27989131]; dicrotophos [PMID 28302478]; dorsomorphin [PMID 27188386]; doxorubicin [PMID 29803840]; entinostat [PMID 26272509, 27188386]; folic acid [PMID 21867686]; formaldehyde [PMID 23649840]; haloperidol [PMID 34122009]; hydrogen peroxide [PMID 20044591]; lead(0) [PMID 19921347].
KIZ is affected by methylmercury chloride [PMID 28001369]; mifepristone [PMID 17584828]; nickel atom [PMID 24768652, 25583101]; nickel sulfate [PMID 22714537]; niclosamide [PMID 36318118]; ozone [PMID 32699268]; panobinostat [PMID 26272509, 27188386]; phenylmercury acetate [PMID 26272509, 27188386]; progesterone [PMID 18037150]; ribonucleotide; sodium arsenite [PMID 22714537, 28595984, 34032870]; tebuconazole [PMID 30458266]; temozolomide [PMID 31758290]; trichostatin A [PMID 26272509, 27188386]; valproic acid [PMID 23179753, 24383497, 24935251, 25979313, 26272509, 27188386 and 2 more]; volatile organic compound [PMID 32699268].
KIZ is in a complex with G3BP1.